Measured equilibrium constants and enthalpies of enzyme-catalysed reactions
cellobiose(aq) + H2O(l) = 2 D-glucose(aq)
  Tewari Y.B.; Goldberg R.N.; J. Biol. Chem.; 264 3966 (1989). Method: calorimetry. Buffer: sodium acetate (0.1 mol dm-3).
  - ΔH -2.37 kJ/mol, T 298.15 K, pH 5.65
  - ΔH -2.56 kJ/mol, T 304.55 K, pH 5.65
  - ΔH -2.34 kJ/mol, T 310.15 K, pH 5.65
β-gentiobiose(aq) + H2O(l) = 2 D-glucose(aq)
  Tewari Y.B.; Goldberg R.N.; J. Biol. Chem.; 264 3966 (1989). Method: calorimetry. Buffer: sodium acetate (0.1 mol dm-3).
  - ΔH 2.36 kJ/mol, T 298.15 K, pH 5.65
  - ΔH 1.91 kJ/mol, T 304.55 K, pH 5.65
  - ΔH 2.11 kJ/mol, T 310.15 K, pH 5.65
-gentiobiose(aq) + H2O(l) = 2 D-glucose(aq)
  Tewari Y.B.; Goldberg R.N.; J. Biol. Chem.; 264 3966 (1989). Method: HPLC. Buffer: sodium acetate (0.1 mol dm-3).
  - K' 17.2, T 285.75 K, pH 5.65, rating A
  - K' 17.5, T 292.25 K, pH 5.65, rating A
  - K' 17.7, T 298.15 K, pH 5.65, rating A
  - K' 17.9, T 304.15 K, pH 5.65, rating A
  - K' 18.5, T 310.35 K, pH 5.65, rating A
  - K' 19.5, T 316.15 K, pH 5.65, rating A
-D-melibiose(aq) + H2O(l) = D-galactose(aq) + D-glucose(aq)
  Tewari Y.B.; Goldberg R.N.; Biophys. Chem.; 40 59 (1991). Method: calorimetry. Buffer: sodium acetate (0.1 mol dm-3).
  - T 298.15 K, pH 5.65, rating A
-D-melibiose(aq) + H2O(l) = D-galactose(aq) + D-glucose(aq)
  Tewari Y.B.; Goldberg R.N.; Biophys. Chem.; 40 59 (1991). Method: HPLC. Buffer: sodium acetate (0.1 mol dm-3).
  - K' 123, T 298.15 K, pH 5.65, rating A

Thermodynamics of the reactions of _-glucosidase (EC 3.2.1.21), NIST TECRDB.